iAM_Pv461: Transport, mitochondria
Organism: Plasmodium vivax Sal-1
5 reactions and 2 genes.
The model file names no subsystems; reactions are grouped by the subsystem or pathway that their identifiers have in BiGG, VMH, KEGG or MetaCyc, so a group may be only a fragment of its pathway.

reaction | equation | compartment | EC | gene rule | PMID
FAD transport by free diffusion, mitochondria | FAD [cytosol] <-> FAD [mitochondria] | several | - | - | -
FADH2 transport, mitochondria | FADH2 [cytosol] <-> FADH2 [mitochondria] | several | - | - | -
Dicarboxylate/tricarboxylate carrier (oaa:cit), mitochondrial | Citrate [mitochondria] + Oxaloacetate [cytosol] <-> Citrate [cytosol] + Oxaloacetate [mitochondria] | several | - | PVX_123820 | -
Dicarboxylate/tricarboxylate carrier (akg:cit), mitochondrial | 2-Oxoglutarate [cytosol] + Citrate [mitochondria] <-> 2-Oxoglutarate [mitochondria] + Citrate [cytosol] | several | - | PVX_089165 or PVX_123820 | -
Dicarboxylate/tricarboxylate carrier (oaa:akg), mitochondrial | 2-Oxoglutarate [mitochondria] + Oxaloacetate [cytosol] <-> 2-Oxoglutarate [cytosol] + Oxaloacetate [mitochondria] | several | - | PVX_089165 | -

Genes: PVX_089165, PVX_123820